A glycan

Properties:
  Mass: 998.9
  Composition: (Gal)1 (GlcNAc)1 (Man)2 (Neu5Ac)1

Name of this glycan: (Gal)1 (GlcNAc)1 (Man)2 (Neu5Ac)1
KEGG glycan G05405

Cross-references:
  CCSD
  GlyTouCan: G00915DI
  JCGGDB: JCGG-STR011643
